MNXR155908: Demand dmsp

Reaction: 3-(dimethylsulfonio)propanoate [side 1] = 3-(dimethylsulfonio)propanoate [side 2]
Mass and charge balanced. Transport between compartments.

The same reaction in each source database:
- BiGG DM_dmsp_c (Demand dmsp): 3-(dimethylsulfonio)propanoate [model boundary] = 3-(dimethylsulfonio)propanoate [cytosol]
